Curated chemical-gene interactions, Comparative Toxicogenomics Database
Organism: organism not stated

The compound metabolite results in decreased activity of protein:
- HDAC1, HDAC2, HDAC3, HDAC8 (PMID 24859201)

Interactions in context:
- S1PR1 protein inhibits the reaction [the compound metabolite binds to HDAC1 protein] (PMID 24859201)
- S1PR1 protein modified form inhibits the reaction [the compound metabolite binds to HDAC1 protein] (PMID 24859201)
- Vorinostat inhibits the reaction [the compound metabolite binds to HDAC1 protein] (PMID 24859201)
- the compound affects the localization of and results in increased ubiquitination of S1PR1 protein (PMID 25880547)
- the compound binds to and results in increased activity of S1PR1 protein (PMID 21478479)
- the compound metabolite binds to and results in decreased activity of S1PR1 protein (PMID 26719367)
- the compound metabolite binds to and results in increased activity of S1PR1 protein (PMID 26719367)
- the compound metabolite binds to and results in increased activity of S1PR3 protein (PMID 26719367)
- the compound metabolite binds to and results in increased activity of S1PR4 protein (PMID 26719367)
- the compound metabolite binds to and results in increased activity of S1PR5 protein (PMID 26719367)
- SPHK1 protein results in increased phosphorylation of the compound (PMID 26719367)
- [SPHK1 protein results in increased phosphorylation of the compound] which results in increased abundance of the compound metabolite (PMID 26719367)
- SPHK2 protein results in increased phosphorylation of the compound (PMID 26719367)
- [SPHK2 protein results in increased phosphorylation of the compound] which results in increased abundance of the compound metabolite (PMID 26719367)

Compound: Fingolimod Hydrochloride (MeSH D000068876)
